A compound

[Properties]
  Formula: C10H7Cl5O
  Exact mass: 317.894
  Mol weight: 320.427

[Classification]
  Pesticides > Obsolete pesticides > Herbicides > Others

This compound is Tridiphane.
KEGG compound C19130

[Cross-references]
  CAS: 58138-08-2
  PubChem: 124489802
  ChEBI: 82251
